Subunit: NMT1
Organism: Homo sapiens

Complexes listed under this subunit:
- NMT1 x2, HPCA [PDB; PDB:7owm]
- NMT1 x2, NCS1 x2 [PDB; PDB:5o9s]
- NMT1 x2, ARF6 x2 [PDB; PDB:7rk3, PDB:6pav]
- NMT1 x4 [PDB; PDB:5o6j, PDB:5o9t, PDB:7owp, PDB:6fz5, PDB:3iwe, PDB:7owu, PDB:8q3d, PDB:5mu6]
- NMT1 x2, AIFM3 x2 [PDB, hu.MAP3; PDB:6sk8, PDB:6skj, PDB:6sjz, PDB:6qrm, PDB:6sk2, PDB:5o9v, PDB:6sk3]